Dihydrocoumarin (cpd01533) in ModelSEED biochemistry

formula C9H8O2, charge 0, mass 148.0; SMILES O=C1CCc2ccccc2O1; InChIKey VMUXSMXIQBNMGZ-UHFFFAOYSA-N

Synonyms: 1,2-benzodihydropyrone; 2-chromanone; 2-hydroxydihydrocinnamic acid lactone; 2H-1-benzopyran-2-one, 3,4-dihydro-; 3,4-Dihydrocoumarin; 3,4-dihydro-2H-1-benzopyran-2-one; 3,4-dihydro-2H-chromen-2-one; 3,4-dihydrocoumarin

KEGG C02274; MetaCyc DIHYDROCOUMARIN; ChEBI 16151

Formed in:
- 2 NADH + O2 + 2 Indanone => 2 NAD + 2 H+ + 2 Dihydrocoumarin (rxn03730, EC 1.14.12.-)
- 2 NADPH + O2 + 2 Indanone => 2 NADP + 2 H+ + 2 Dihydrocoumarin (rxn03732, EC 1.14.12.-)
- NADPH + H+ + Rattex => NADP + Dihydrocoumarin (rxn24720, EC 1.3.-.-)
Consumed in:
- H2O + Dihydrocoumarin => H+ + Melilotate (rxn02621, EC 3.1.1.35)